Organism: Saccharomyces cerevisiae S288C
Source: YeastCyc 27.5

Reaction steps:
1. dimethylallyl diphosphate + isopentenyl diphosphate => diphosphate + geranyl diphosphate (EC 2.5.1.1)
   enzyme: dimethylallyltransferase, encoded by ERG20 (YJL167W); evidence: experimental, PMID 2681213

Genes (1): ERG20

This is the pathway geranyl diphosphate biosynthesis

Identifier: PWY-5122
Synonyms: GPP biosynthesis
Pathway class: All-trans Polyprenyl Diphosphate Biosynthesis
Linked pathways: isopentenyl diphosphate -> mevalonate pathway I (eukaryotes and bacteria)
Evidence: experimental
References: PMID 11069698, 10557273, 14725857, 2681213

Summary:
Geranyl diphossphate (geranyl pyrophosphate, GPP) is the universal precursor of several classes of compounds, including the monoterpenes, a diverse group of compounds crucial for numerous biological roles. In plants monoterpenes are involved in defense against herbivores and pathogens, allelopathic interactions and pollination.

Monoterpenes are also amongst the most important constituents of flavorings and fragrances for human consumption and can serve as therapeutic agents in human medicine (for review see [PMID 11069698]). GPP is produced by geranyl pyrophosphate synthases which catalyze the condensation of isopentenyl diphosphate (isopentenyl pyrophosphate, IPP) with dimethylallyl diphosphate (DMAPP) following a head-to-tail mechanism.
